Regulator: VEGFA (vascular endothelial growth factor A) (part 2 of 3)
Species: Homo sapiens
Database: CollecTRI2
Regulator class: candidate transcription cofactor
Content: signed links from curated resources and from text mining of abstracts (ExTRI2); counts in brackets are statements of an increase or a decrease

Activated targets, continued:
- ITGB3 (integrin subunit beta 3): ExTRI2; PMID 15788755
- JAG1: ExTRI2 (2 up, 1 down); PMID 20436223, 28724574, 38157296
- JAK2: ExTRI2; PMID 25636878
- JUN: ExTRI2 (3 up, 0 down); PMID 27210483, 22610792, 22592917
- JUNB: ExTRI2 (6 up, 0 down); PMID 9572468, 26860974, 32059774
- KCNA4: ExTRI2; PMID 24582939
- KCNB1: ExTRI2; PMID 24582939
- KCNE3: ExTRI2 (2 up, 0 down); PMID 31754927
- KCNJ1 (potassium inwardly rectifying channel subfamily J member 1): ExTRI2; PMID 24582939
- KCNN4: ExTRI2 (4 up, 0 down); PMID 15662023, 29334762, 31748680
- KCTD10: ExTRI2; PMID 25401743
- KDR: ExTRI2 (439 up, 37 down); PMID 19734078, 26777435, 16394178, 10505689, 12529448, 16152587, 29970508, 18729794 and 542 more
- KIT: ExTRI2 (2 up, 0 down); PMID 21239704, 33086871
- KLF4: ExTRI2 (2 up, 0 down); PMID 22835519, 35733790
- KLK3: ExTRI2 (2 up, 0 down); PMID 17908652
- KRT14: ExTRI2; PMID 18174461
- KRT19: ExTRI2; PMID 32241045
- LALBA (lactalbumin alpha): ExTRI2; PMID 12560209
- LAMA4: ExTRI2; PMID 10710565
- LCP2: ExTRI2 (2 up, 0 down); PMID 28423532
- LDHA: ExTRI2; PMID 19998342
- LDLR: ExTRI2 (2 up, 0 down); PMID 28686975
- LEP: ExTRI2 (2 up, 1 down); PMID 28243353, 24134622, 27059487, 33746736
- LEPR: ExTRI2 (2 up, 0 down); PMID 36173805, 24134622
- LGALS1: ExTRI2; PMID 31318490
- LGALS9: ExTRI2; PMID 36531216
- LGR5 (leucine rich repeat containing G protein-coupled receptor 5): ExTRI2; PMID 26978773
- LHCGR: ExTRI2; PMID 20619315
- LIF: ExTRI2; PMID 30510583
- LIMK1: ExTRI2; PMID 15886875, 16456544
- LMO2 (LIM domain only 2): ExTRI2 (2 up, 0 down); PMID 18729794, 23892628
- LOX: ExTRI2 (2 up, 0 down); PMID 28568134, 22966818, 26437801
- LPAR1: ExTRI2; PMID 20197381
- LRP1: ExTRI2; PMID 15161872
- LRP8: ExTRI2; PMID 27372644
- LTB4R2 (leukotriene B4 receptor 2): ExTRI2 (2 up, 0 down); PMID 19286633
- LYVE1: ExTRI2 (5 up, 0 down); PMID 33933809, 26966180, 23700764, 33760182
- MAP1LC3A: ExTRI2 (3 up, 0 down); PMID 30793306
- MAP2: ExTRI2 (5 up, 0 down); PMID 14657160, 14757519, 28823954
- MAP2K1: ExTRI2 (2 up, 0 down); PMID 11895203, 29363720
- MAP2K2: ExTRI2; PMID 11895203
- MAP2K4: ExTRI2; PMID 22592917
- MAP2K7: ExTRI2 (5 up, 0 down); PMID 25496293, 11171046, 32382017, 33582932, 22592917, 26967559
- MAP3K8: ExTRI2 (2 up, 0 down); PMID 31072823, 14525795
- MAPK1: ExTRI2 (75 up, 1 down); PMID 31748680, 25086356, 31004117, 32680529, 26327764, 32824997, 14704231, 11352660 and 66 more
- MAPK11: ExTRI2 (2 up, 0 down); PMID 27029009, 14724572
- MAPK13: ExTRI2; PMID 11424087
- MAPK14: ExTRI2 (27 up, 1 down); PMID 20430442, 37841933, 20032260, 26578684, 23386276, 24227191, 23549281, 22522454 and 18 more
- MAPK3: ExTRI2 (4 up, 1 down); PMID 18328626, 24419232, 21278304, 20732454, 17483438
- MAPK7: ExTRI2 (4 up, 0 down); PMID 26285750, 33588662, 20736307, 36980305
- MAPK8: ExTRI2 (5 up, 1 down); PMID 23549281, 23665907, 9756915, 29655679, 20463056, 10066377
- MAZ (MYC associated zinc finger protein): ExTRI2 (4 up, 1 down); PMID 23926105, 22415301
- MB: ExTRI2 (9 up, 0 down); PMID 15155530, 32020230, 18450813, 20359129
- MBP: ExTRI2; PMID 29932177
- MCAM: ExTRI2 (4 up, 1 down); PMID 23878390, 25190668, 20403426, 21984706, 22040497
- MCL1: ExTRI2 (7 up, 1 down); PMID 20085644, 15217829, 19523441, 17287849, 23375814, 14698040, 18381408
- MDK: ExTRI2 (3 up, 0 down); PMID 24179520, 31014051, 10327068
- MDM2: ExTRI2 (3 up, 0 down); PMID 27708244, 26578686, 27591897
- MEF2C: ExTRI2 (6 up, 0 down); PMID 18450586, 24988463, 36639926, 21931866
- MFN1: ExTRI2; PMID 21839087
- MFN2: ExTRI2; PMID 21839087
- MIF: ExTRI2; PMID 20360594, 28218903, 20124479
- MIR10B: ExTRI2; PMID 22836757
- MIR128-2: ExTRI2; PMID 28179359
- MIR132: ExTRI2 (2 up, 0 down); PMID 22659469
- MIR17HG: ExTRI2; PMID 18779589
- MIR210: ExTRI2 (2 up, 0 down); PMID 22360314, 25341039
- MIR27A: ExTRI2 (2 up, 0 down); PMID 23752185
- MIR296: ExTRI2; PMID 19953537
- MIR31: ExTRI2 (2 up, 0 down); PMID 28097093
- MIR3613: ExTRI2; PMID 32978369
- MIR501: ExTRI2 (2 up, 0 down); PMID 9625020
- MIR640: ExTRI2; PMID 32630670
- MKI67: ExTRI2; PMID 35372029
- MMP1: ExTRI2 (11 up, 3 down); PMID 1447317, 36331723, 12063553, 11280779, 14991903, 12761886, 10865839, 10363158 and 2 more
- MMP10: ExTRI2 (7 up, 0 down); PMID 16980307, 18617643, 20432469, 23401860, 18787186
- MMP12: ExTRI2; PMID 10825169
- MMP13: ExTRI2 (9 up, 2 down); PMID 33454022, 31266813, 22270366, 25190659, 14991903, 23193429, 24027048, 29488610 and 1 more
- MMP14: ExTRI2 (9 up, 0 down); PMID 14766216, 19763043, 12761886, 21349159, 24416421, 19306293, 26097538, 16672691
- MMP15: ExTRI2 (3 up, 0 down); PMID 21411713, 17512973
- MMP2: ExTRI2 (84 up, 4 down); PMID 36331723, 25213694, 16584583, 19306293, 21885032, 20635039, 24850176, 19806782 and 67 more
- MMP3: ExTRI2 (6 up, 1 down); PMID 14534780, 14991903, 36213074, 10363158, 29488610, 24577893, 12507900
- MMP7: ExTRI2 (3 up, 0 down); PMID 15523695, 16152587
- MMP8: ExTRI2; PMID 24700614
- MMP9: ExTRI2 (91 up, 8 down); PMID 16645174, 18403633, 36331723, 19965686, 12851530, 20631454, 16584583, 17724228 and 74 more
- MSH3: ExTRI2; PMID 21362217
- MSMP: ExTRI2; PMID 29059175
- MSX2: ExTRI2; PMID 23017019
- MT1G: ExTRI2 (2 up, 0 down); PMID 15735762
- MTA1: ExTRI2; PMID 24265228
- MTDH: ExTRI2; PMID 23984913, 21259255
- MTOR: ExTRI2 (19 up, 0 down); PMID 21189286, 19075590, 30642877, 27627922, 24227191, 26578684, 20160026, 18221855 and 13 more
- MUC5AC: ExTRI2 (7 up, 0 down); PMID 32035951, 31831011
- MYC: ExTRI2 (9 up, 1 down); PMID 25151964, 18779589, 28420432, 23097139, 23221487, 33402467
- MYH6: ExTRI2; PMID 16699073
- MYLK: ExTRI2; PMID 26697178
- MYOCD: ExTRI2; PMID 28572685
- MYOD1: ExTRI2; PMID 17362928
- NANOG: ExTRI2 (2 up, 0 down); PMID 28134312, 32241045
- NCAM1: ExTRI2; PMID 16406048
- NCK1: ExTRI2; PMID 15051508
- NDP: ExTRI2; PMID 32086377
- NDST1 (N-deacetylase and N-sulfotransferase 1): ExTRI2; PMID 23884416
- NES: ExTRI2; PMID 25088159
- NFATC1: ExTRI2 (5 up, 0 down); PMID 19661463, 24052639, 12427739, 21895605, 19914243
- NFATC2: ExTRI2; PMID 23060442, 35885938
- NFE2L2: ExTRI2 (3 up, 0 down); PMID 26392042, 22033923, 36209373
- NGB: ExTRI2; PMID 22583764
- NGF: ExTRI2 (5 up, 1 down); PMID 22786834, 35305670, 35639422, 20393106, 29386650, 20486799
- NKX2-5: ExTRI2; PMID 16699073
- NOS1: ExTRI2; PMID 26799210, 12010247, 9450679
- NOS2: ExTRI2 (16 up, 2 down); PMID 19048467, 16832062, 9837777, 22293291, 37784955, 16309495, 32980177, 31406128 and 10 more
- NOS3: ExTRI2 (184 up, 6 down); PMID 22072631, 16164642, 16603731, 29311569, 11961297, 16832062, 9530221, 18180305 and 163 more
- NOTCH1: ExTRI2, GOA (10 up, 0 down); PMID 28260032, 12482957, 23161900, 25734817, 30974486, 36914692, 17158336, 36672695 and 1 more
- NOTCH4: ExTRI2, GOA (7 up, 0 down); PMID 23830865, 20436223, 23587900, 23161900, 16951162, 21349159, 31515487
- NOX1: ExTRI2; PMID 15475009
- NOX4: ExTRI2 (4 up, 0 down); PMID 18291120, 26878779
- NPHS2: ExTRI2 (2 up, 0 down); PMID 16597608
- NPY5R: ExTRI2; PMID 16808994
- NQO1: ExTRI2; PMID 38135237
- NR3C2: ExTRI2; PMID 37511521
- NR4A1: ExTRI2 (15 up, 0 down); PMID 22628435, 16520388, 25016027, 27873103, 18332134, 21730126, 23401860, 14525795 and 3 more
- NR4A2: ExTRI2 (8 up, 0 down); PMID 20715116, 14525795, 33742120, 23322982
- NR4A3: ExTRI2 (6 up, 0 down); PMID 15949808, 26600038, 14525795, 19720740
- NRAS (NRAS proto-oncogene, GTPase): ExTRI2 (2 up, 0 down); PMID 12776187, 35842773
- NRP1 (neuropilin 1): ExTRI2 (27 up, 4 down); PMID 11821955, 29970508, 29880492, 21605070, 23447383, 24079887, 28637981, 19826039 and 60 more
- NRP2: ExTRI2 (6 up, 2 down); PMID 21610314, 28368412, 26884342, 23892628, 21605070, 24522185, 12632379, 16392034 and 4 more
- NTN4: ExTRI2; PMID 18719102
- NTRK1: ExTRI2; PMID 22457763
- NUCLEOLIN: ExTRI2 (2 up, 0 down); PMID 33884462, 23726991, 21369704
- NUS1: ExTRI2; PMID 28602162
- OPRM1: ExTRI2; PMID 16918381
- OTUD7B: ExTRI2; PMID 31572671
- OXTR: ExTRI2 (2 up, 0 down); PMID 12200464, 12618159
- P2RY1: ExTRI2; PMID 24052001
- P4HB: ExTRI2; PMID 35984546
- PAK1: ExTRI2 (4 up, 1 down); PMID 25433270, 12952546, 27044328, 35625715, 28278510
- PAK2: ExTRI2; PMID 26659946
- PARP1 (poly(ADP-ribose) polymerase 1): ExTRI2 (7 up, 0 down); PMID 21605336, 23816753
- PAX6: ExTRI2 (4 up, 1 down); PMID 36960578, 26603138, 25051057
- PBK: ExTRI2 (2 up, 0 down); PMID 12391145
- PCAT6: ExTRI2; PMID 32908134
- PCNA: ExTRI2 (7 up, 0 down); PMID 24998155, 28572685, 19328472, 26165573, 24886298, 37245256, 10365820
- PDCD1: ExTRI2 (2 up, 0 down); PMID 32647635, 25601652, 33620088
- PDE4A: ExTRI2 (2 up, 0 down); PMID 15351862
- PDGFB: ExTRI2 (4 up, 1 down); PMID 28686658, 17671690, 16105884, 18632559, 12539574, 36440014
- PDGFRA: ExTRI2; PMID 27325673
- PDGFRB: ExTRI2 (3 up, 1 down); PMID 23288904, 25496490, 22431518, 23047550
- PDK1 (pyruvate dehydrogenase kinase 1): ExTRI2 (5 up, 0 down); PMID 15242977, 26555156, 25086206, 19998342, 21540297
- PDPN: ExTRI2 (2 up, 0 down); PMID 19233265, 30417074
- PDX1: ExTRI2; PMID 16630561, 25397866
- PECAM1: ExTRI2 (61 up, 1 down); PMID 16990600, 18729794, 16151023, 20879833, 19219548, 32609105, 30624848, 30531158 and 58 more
- PELI1: ExTRI2; PMID 28177171
- PGF: ExTRI2 (22 up, 8 down); PMID 18258238, 15710418, 15501243, 21784979, 19029832, 21343374, 23651517, 13678785 and 22 more
- PHACTR1: ExTRI2 (2 up, 0 down); PMID 21939755, 25838425
- PI3: ExTRI2; PMID 22580939
- PIK3CA: ExTRI2; PMID 28581513, 36016606
- PIK3CD: ExTRI2; PMID 28693139
- PIK3CG: ExTRI2 (2 up, 0 down); PMID 34742690, 22580375
- PIK3R1: ExTRI2 (12 up, 0 down); PMID 24227191, 11306513, 12821150, 11795595, 19325137, 11751905, 18057050, 10671553 and 1 more
- PIK3R2: ExTRI2 (2 up, 1 down); PMID 32364067, 34137496, 32130518, 18987025
- PIWIL4 (piwi like RNA-mediated gene silencing 4): ExTRI2; PMID 30145353
- PLA2G10: ExTRI2; PMID 24404396
- PLA2G1B: ExTRI2 (6 up, 0 down); PMID 12558054, 11171046, 14584044, 26056075, 24404396
- PLA2G4A: ExTRI2 (9 up, 0 down); PMID 23319572, 33065984, 9450544, 21536681
- PLA2G6: ExTRI2 (3 up, 0 down); PMID 22577768, 33065984
- PLAT: ExTRI2 (7 up, 0 down); PMID 25349789, 1755866, 21486955, 11986218, 17512973
- PLAU: ExTRI2 (18 up, 0 down); PMID 15333041, 11193049, 1755866, 15183452, 17359337, 12761886, 16601839, 11280779 and 7 more
- PLAUR: ExTRI2 (15 up, 0 down); PMID 11246551, 15333041, 23951261, 16601839, 7730348, 28666875, 21304107, 12759255 and 5 more
- PLCG1: ExTRI2 (8 up, 0 down); PMID 28798148, 19295129, 20231358, 32144393, 19923922, 22025615, 25636878, 28097087 and 2 more
- PLD1: ExTRI2 (4 up, 0 down); PMID 20421451, 23319572
- PLG: ExTRI2; PMID 11116055
- PLPP3: ExTRI2; PMID 16076388
- PLVAP: ExTRI2 (19 up, 3 down); PMID 31759628, 16969078, 15971170, 30168271, 16969073, 19284967, 30394679, 30449506 and 6 more
- PLXNA1: ExTRI2 (2 up, 0 down); PMID 34485146
- PLXND1: ExTRI2; PMID 21724832, 21505259
- PNCK: ExTRI2 (2 up, 0 down); PMID 35535310
- POLI: ExTRI2; PMID 18625297
- POMC: ExTRI2; PMID 36936140
- PPARD: ExTRI2; PMID 27930695
- PPARG: ExTRI2 (4 up, 1 down); PMID 29933613, 32138468, 24309509, 22886301, 32151175
- PPARGC1A: ExTRI2 (2 up, 0 down); PMID 24944907, 22451920, 31487223
- PPP3CA: ExTRI2 (9 up, 0 down); PMID 17626014, 18755182, 23624342, 17724216, 26002917, 22056874, 29997385
- PPP3R2: ExTRI2; PMID 37841933
- PRDM1: ExTRI2 (3 up, 0 down); PMID 26212250, 30232381
- PRDM16: ExTRI2; PMID 29021914
- PREX1: ExTRI2; PMID 20018810
- PREX2: ExTRI2; PMID 26471833
- PRKAA1: ExTRI2 (2 up, 0 down); PMID 27784766, 17519230, 32168879
- PRKAA2: ExTRI2 (8 up, 1 down); PMID 36049427, 29248560, 20129920, 17276402, 21507243, 32869834
- PRKCA: ExTRI2 (3 up, 0 down); PMID 23097139, 25582201, 21540297, 36714956
- PRKCB: ExTRI2 (2 up, 0 down); PMID 28233872, 20164467
- PRKCE: ExTRI2 (3 up, 1 down); PMID 25433270, 23305078, 23880610, 10671553
- PRKCG: ExTRI2 (5 up, 0 down); PMID 20421451, 23319572, 36608500
- PRKD1: ExTRI2 (7 up, 0 down); PMID 24928905, 20477989, 16006559, 18440775, 20497126
- PRKDC: ExTRI2; PMID 15135073
- PRL (prolactin): ExTRI2 (3 up, 0 down); PMID 18172277, 29434813, 16809922, 27130369
- PROC: ExTRI2 (2 up, 0 down); PMID 17908694, 9457083
- PROX1: ExTRI2 (3 up, 0 down); PMID 33760182, 30417074, 34492084, 23700764
- PRRT2: ExTRI2 (4 up, 1 down); PMID 21389833, 10684732, 22222493, 31752619, 30093937, 15541367, 16242916
- PRSS3: ExTRI2; PMID 26318044
- PTGFRN: ExTRI2; PMID 21863033
- PTGS1: ExTRI2 (2 up, 0 down); PMID 9627078
- PTGS2 (prostaglandin-endoperoxide synthase 2): ExTRI2 (44 up, 2 down); PMID 12107271, 35004714, 14521608, 16585190, 16336951, 14525795, 17685428, 22613637 and 24 more
- PTHLH (parathyroid hormone like hormone): ExTRI2; PMID 8619929
- PTK2: ExTRI2 (34 up, 2 down); PMID 23533599, 28040437, 22854047, 12844492, 28581513, 28534941, 25086356, 26102035 and 31 more
- PTK2B: ExTRI2 (10 up, 3 down); PMID 30015904, 24884636, 27784766, 12844492, 30525561, 33790794, 14525946, 18775916 and 5 more
- PTP4A3: ExTRI2 (4 up, 0 down); PMID 22073279, 24403062
- PTPRB: ExTRI2; PMID 37240047
- PTPRC: ExTRI2; PMID 35352255
- PXN: ExTRI2 (3 up, 1 down); PMID 34424263, 28581513, 24097299, 25820249, 24522185
- RAB3D: ExTRI2; PMID 22718316
- RABGEF1: ExTRI2; PMID 22173489
- RAC1 (Rac family small GTPase 1): ExTRI2 (32 up, 1 down); PMID 32783108, 23982687, 21917937, 23000345, 17686471, 22307908, 34166557, 27075925 and 16 more
- RAD51: ExTRI2 (3 up, 0 down); PMID 31235595
- RAF1: ExTRI2 (6 up, 0 down); PMID 22893791, 23724644, 18637013, 12717443, 36608500, 15919658, 9572468, 9722588
- RASGRF2: ExTRI2; PMID 26471833
- RASGRP1 (RAS guanyl releasing protein 1): ExTRI2; PMID 37429143, 31120617
- RASGRP3: ExTRI2; PMID 15572660
- RCAN1 (regulator of calcineurin 1): ExTRI2 (18 up, 1 down); PMID 15263820, 15358155, 23028325, 27922696, 15016650, 20625401, 19914243, 17549302 and 7 more
- RECK: ExTRI2 (2 up, 0 down); PMID 21287525, 25075007
- RELA: ExTRI2 (2 up, 0 down); PMID 36246978, 23533599, 26805761, 24067439
- REXO1: ExTRI2; PMID 26923603
- RGCC: GOA
- RGS5: ExTRI2 (2 up, 0 down); PMID 21054999, 22130514
- RHOA: ExTRI2 (19 up, 0 down); PMID 30624848, 17395875, 26209534, 31831011, 23269647, 29061808, 20400538, 15247219 and 7 more
- RHOC: ExTRI2; PMID 24986540
- RHOD: ExTRI2; PMID 29061808
- RHOJ: ExTRI2; PMID 35173528
- RING1: ExTRI2; PMID 16980307
- RPE65: ExTRI2; PMID 30091312
- RPS6KA1: ExTRI2; PMID 28040437
- RPS6KA2: ExTRI2; PMID 18640270
- RPS6KB1: ExTRI2 (12 up, 1 down); PMID 20160026, 24261856, 15187024, 25086206, 15520200, 26555156, 35368213, 24130073 and 5 more
- RPSA: ExTRI2; PMID 32272114
- RRM2: ExTRI2; PMID 24423925
- RUNX2 (RUNX family transcription factor 2): ExTRI2 (21 up, 0 down); PMID 33296074, 31659886, 28936783, 34256231, 25369078, 22437875, 28637981, 24309509 and 8 more
- S100A8: ExTRI2; PMID 17128264
- S100A9: ExTRI2; PMID 17128264
- S100B: ExTRI2 (2 up, 0 down); PMID 28452633, 34863047
- S1PR1: ExTRI2 (2 up, 0 down); PMID 36068200, 25875493, 18286622, 20624651, 22387544
- S1PR3: ExTRI2; PMID 16527273
- SCN2A: ExTRI2; PMID 24582939
- SCN9A: ExTRI2 (2 up, 0 down); PMID 36729125, 37366599
- SCX (scleraxis bHLH transcription factor): ExTRI2; PMID 30113440
- SDC1: ExTRI2; PMID 31868265
- SEC23IP: ExTRI2 (2 up, 0 down); PMID 14744780, 18172315
- SELE: ExTRI2 (35 up, 0 down); PMID 17170373, 22628435, 24560667, 11399949, 11108718, 12805078, 18689869, 28183821 and 12 more
- SELP: ExTRI2 (2 up, 1 down); PMID 9612282, 24941463, 19461051, 16818728, 10393052
- SEMA4D: ExTRI2; PMID 29308068
- SERPINC1: ExTRI2; PMID 21086498
- SERPINE1: ExTRI2 (14 up, 8 down); PMID 15333041, 25919965, 1755866, 18239926, 15494412, 17359337, 37327051, 14644771 and 6 more
- SERPINF1: ExTRI2 (13 up, 3 down); PMID 12670505, 21922517, 12860293, 25337213, 16043845, 24677103, 15302574, 21236558 and 4 more
- SFTPA1 (surfactant protein A1): ExTRI2 (2 up, 0 down); PMID 11557604, 14742307
- SFTPB: ExTRI2 (2 up, 0 down); PMID 14742307, 11557604, 17267143
- SFTPC: ExTRI2 (3 up, 0 down); PMID 16567193, 11557604, 14742307
- SFTPD: ExTRI2 (2 up, 0 down); PMID 14742307, 17267143
- SH2D2A: ExTRI2; PMID 37841933
- SH3GL1: ExTRI2; PMID 28702842
- SHH: ExTRI2; PMID 18228117
- SIRT1: ExTRI2 (2 up, 0 down); PMID 26045735, 22895814
- SLC12A4: ExTRI2 (2 up, 0 down); PMID 24227191, 10187864
- SLC12A5: ExTRI2 (2 up, 0 down); PMID 37005931
- SLC12A6: ExTRI2 (3 up, 0 down); PMID 24227191, 10187864
- SLC12A7: ExTRI2 (2 up, 0 down); PMID 24227191
- SLC16A1: ExTRI2; PMID 29137304, 10440131
- SLC17A7: ExTRI2; PMID 27372644
- SLC1A2: ExTRI2 (2 up, 0 down); PMID 27733606
- SLC2A1: ExTRI2 (12 up, 0 down); PMID 23817135, 27133169, 17942749, 29022192, 19918242, 15585370, 19998342, 29506909 and 2 more
- SLC5A5: ExTRI2; PMID 31816265
- SLC6A9 (solute carrier family 6 member 9): ExTRI2; PMID 29116138
- SLC7A1: ExTRI2; PMID 28478454
- SNAI1: ExTRI2 (11 up, 0 down); PMID 18554584, 34267179, 21617757, 34826615, 20006606, 29371698, 24894949
- SNAI2: ExTRI2 (4 up, 0 down); PMID 33791023, 27873103, 28504716, 20006606
- SNAP47: ExTRI2; PMID 29392528
- SNHG5: ExTRI2 (2 up, 0 down); PMID 33318617, 36775498
- SNORA73A: ExTRI2; PMID 27388959
- SNW1: ExTRI2; PMID 37759454
- SOD1: ExTRI2; PMID 16199912
- SOD2: ExTRI2 (12 up, 0 down); PMID 11641265, 15308628, 16980307, 18787186, 33921543, 24072697, 19628492
- SOX1: ExTRI2; PMID 17027979
- SOX17 (SRY-box transcription factor 17): ExTRI2; PMID 27528602, 25397866
- SOX18: ExTRI2; PMID 26106428
- SOX2: ExTRI2 (9 up, 1 down); PMID 25151964, 28504716, 26866938, 25051057
- SOX7: ExTRI2; PMID 27528602
- SP7: ExTRI2 (3 up, 0 down); PMID 23017019, 25048464
- SPAG9: ExTRI2; PMID 32776977
- SPARC: ExTRI2 (3 up, 0 down); PMID 11554745, 16453023
- SPATA2: ExTRI2; PMID 37971626
- SPDL1: ExTRI2 (2 up, 0 down); PMID 37068331
- SPHK1: ExTRI2 (4 up, 0 down); PMID 25417698, 19325137
- SPP1: ExTRI2 (23 up, 2 down); PMID 18346582, 22814749, 32214785, 15832056, 27003241, 33563616, 34256231, 28716167 and 11 more
- SRC: ExTRI2 (28 up, 1 down); PMID 38072992, 28040437, 21622720, 22893791, 14753479, 25504371, 24349042, 24261856 and 24 more
- SRF: ExTRI2 (2 up, 0 down); PMID 15180964, 19287204
- ST3GAL1: ExTRI2; PMID 20162350
- STAR: ExTRI2 (2 up, 0 down); PMID 37245256, 24998155, 23460276, 36290240
- STAT3: ExTRI2 (18 up, 0 down); PMID 36246978, 12824281, 26100622, 17009627, 15312322, 31198634, 24623966, 37789224 and 6 more
- STC1: ExTRI2 (2 up, 0 down); PMID 18164591, 14525795, 16109785, 15613462
- STIM1: ExTRI2; PMID 38159218
- SYN1: ExTRI2; PMID 27265443
- TAGLN: ExTRI2; PMID 34338296
- TAL1: ExTRI2 (2 up, 0 down); PMID 15708566
- TBX1: ExTRI2; PMID 12539040
- TEK: ExTRI2 (20 up, 5 down); PMID 15817675, 22167188, 21222501, 22577112, 11443214, 19376222, 15501241, 18670619 and 13 more
- TERT (telomerase reverse transcriptase): ExTRI2; PMID 15687494
- TFAP2A: ExTRI2; PMID 29137307
- TFCP2: ExTRI2; PMID 36889372
- TFEB: ExTRI2; PMID 29467198
- TFPI2: ExTRI2 (5 up, 0 down); PMID 27161730, 17023682
- TGFA: ExTRI2; PMID 28187520
- TGFB1: ExTRI2 (21 up, 5 down); PMID 17724216, 23684430, 15781343, 16716967, 15832056, 18057050, 16039615, 20588005 and 12 more
- TGFBR1: ExTRI2; PMID 21821866
- TGFBR2: ExTRI2; PMID 21821866
- TGM2: ExTRI2 (6 up, 0 down); PMID 27207524, 31374233, 30020832
- TH: ExTRI2 (2 up, 0 down); PMID 12717274, 23639739
- THBD: ExTRI2 (3 up, 0 down); PMID 26891741, 33730876, 9457083, 27602495
- THBS1: ExTRI2 (8 up, 5 down); PMID 25256553, 21222501, 10027393, 17603295, 18779589, 24061911, 28607476, 10375104 and 7 more
- THSD7A: ExTRI2 (2 up, 0 down); PMID 30554801
- THY1: ExTRI2 (3 up, 0 down); PMID 35949600, 27768790, 20644521
- TIE1: ExTRI2 (8 up, 1 down); PMID 19376222, 31915016, 11866538, 10068670, 22235284, 12107087, 18317697
- TIMP3: ExTRI2; PMID 22950427
- TMTC3: ExTRI2; PMID 37752569
- TNC: ExTRI2 (2 up, 0 down); PMID 26289408, 15613462
- TNF: ExTRI2 (13 up, 8 down); PMID 31883121, 30904629, 23268960, 26116774, 37694887, 23895055, 14991903, 35394215 and 13 more
- TNFRSF11A (TNF receptor superfamily member 11a): ExTRI2 (4 up, 0 down); PMID 16443190, 16819280
- TNFRSF11B: ExTRI2 (2 up, 0 down); PMID 14653607, 21040465, 26926024, 19604388, 30461195
- TNFRSF12A: ExTRI2; PMID 12615668
